Pathway figure: Formation of the signaling-competent IL-1R complex and downstream IL-1 signaling
Paper: Interleukin-1 as Innate Mediator of T Cell Immunity. Bram Van Den Eeckhout, et al. Front Immunol. 2020;11:621931. PMC7873566, Figure 3
Possible Homo sapiens genes, matched automatically to the figure's text: IL1R1, IL1R2, TOLLIP, TRAF6, TAB1, IRAK1, TAB3, TAB2, IRAK4, UBC, IRAK2, TNF, CXCL8, PTGS2

Caption: Formation of the signaling-competent IL-1R complex and downstream IL-1 signaling. (1) Extracellular IL-1β makes two contacts with IL-1R1 and induces a conformational change in the primary receptor. (2) This allows IL-1R1 to recruit and bind to co-receptor IL-1R3. (3) Receptor dimerization leads to scaffolding of intracellular receptor TIR domains via the R-interface. (4) and (5) Formation of an intracellular TIR scaffold allows for recruitment of the MyD88 adaptor molecule via S-interface interactions. MyD88 comprises an N-terminal death domain (DD), an intermediate domain (ID) and a C-terminal TIR domain. IRAK-1, IRAK-4 and/or IRAK-2 are recruited. These molecules comprise an N-terminal DD and a C-terminal catalytic domain. Under steady-state, IRAK-1 is bound to Tollip. As such, the Myddosome is formed. (6) IRAK-4 auto-phosphorylates and gains full activity, in turn activating IRAK-1 by phosphorylation. This induces rapid IRAK-1 auto-phosphorylation. (7) A conformational change in IRAK-1 allows its dissociation from Tollip. Different IRAK-1 oligomers form a scaffold for TRAF6, which becomes activated upon oligomerization. UBC13 and UEV1A facilitate TRAF6 self-poly-ubiquitination (K63-linked). TAB2 and TAB3 recruit TAB1 and the MAP3K TAK1 to the K63-linked poly-ubiquitin chain on TRAF6. (8) TRAF6 poly-ubiquitinates TAK1. (9) Initiation of the canonical NF-κB pathway: NEMO binds to the poly-ubiquitin chain on TAK1 and recruits IKKα and IKKβ. IKKα and IKKβ become activated following phosphorylation by TAK1. (10) and (11) IKKα and IKKβ phosphorylate IκBα, which allows for its dissociation from p50/p65 NF-κB. (12) Free p50/p65 NF-κB translocates to the nucleus and binds to specific κB sites on DNA, as such inducing gene expression. (13) Initiation of the MAPK pathway: the MAP3K MAP3K3 binds the poly-ubiquitin chain on TAK1. MAP3K3 becomes activated following phosphorylation by TRAF6. IKKα and IKKβ activate TPL2 by phosphorylation. MAP3K3, TAK1 and TPL2 activate different MAP2Ks by phosphorylation. (14) MAP2Ks activate the p38, JNK and ERK MAPKs by phosphorylation. (15) In turn, MAPKs activate different transcription factors by phosphorylation, as such inducing gene expression. (16) Binding of IL-1β to sIL-1R2 does not induce signal transduction. (17) Binding of IL-1β to the signaling-incompetent IL-1R complex does not induce signal transduction. (18) Binding of IL-1Ra to the signaling-competent IL-1R complex does not induce signal transduction. Created with BioRender.com.
